Organism: Homo sapiens
Source: Phosphatome, family

Members (8):
- ACP2, ACP3, ACP4, ACP6, MINPP1, PPIP5K1, PPIP5K2, PXYLP1

Category: HP2